Relations of Homo sapiens SEPTIN4 in Comparative Toxicogenomics Database, through Pathway Commons
Gene-to-gene relations here were derived automatically, often by joining two papers through a shared chemical. They need not mean that one gene acts on the other.

SEPTIN4 has its expression controlled by HNRNPL [PMID 35258167]; LINC01588 [PMID 35258167]; NOG [PMID 27188386].
SEPTIN4 is affected by 17beta-estradiol [PMID 19484750, 31614463]; 2,3,7,8-tetrachlorodibenzodioxine [PMID 19770486, 21296121, 33387578]; 2-palmitoylglycerol [PMID 37199045]; 5-aza-2'-deoxycytidine [PMID 23300844]; Aflatoxin B2 alpha [PMID 30157460]; Arsenic Trioxide [PMID 26705709]; Copper [PMID 30911355]; O-methyleugenol [PMID 32234424]; acrolein [PMID 32699268]; aldehyde [PMID 25014914]; alpha-pinene [PMID 32699268]; benzo[a]pyrene [PMID 22316170, 27901495, 32234424]; bis(2-ethylhexyl) phthalate [PMID 31163220]; bisphenol A [PMID 31601247]; butanal [PMID 26079696]; cadmium atom [PMID 24376830, 35301059]; chelator [PMID 30911355]; cisplatin [PMID 23300844, 27392435]; cocaine [PMID 12629581, 15009677, 16710320]; cyclosporin A [PMID 27989131]; dioxygen [PMID 26516004, 35258167]; dorsomorphin [PMID 27188386]; entinostat [PMID 27188386]; fulvestrant [PMID 31601247]; heroin [PMID 16710320].
SEPTIN4 is affected by methylmercury chloride [PMID 28001369]; mifepristone [PMID 17584828]; nickel atom [PMID 25583101]; ozone [PMID 32699268]; paracetamol [PMID 29067470, 33387578]; pentanal [PMID 26079696]; phenylmercury acetate [PMID 26272509, 27188386]; propanal [PMID 26079696]; trichostatin A [PMID 27188386]; valproic acid [PMID 19136453, 21427059, 23179753, 24383497, 25979313, 26272509 and 3 more]; volatile organic compound [PMID 32699268].